Complex: CRL3 E3 ubiquitin ligase complex, KLHL18 variant
Organism: Homo sapiens
Complex Portal accession: CPX-8106
Also called: CRL3-KLHL18 complex; BCR E3 ubiquitin ligase complex, KLHL18 variant
Assembly: Heterohexamer

E3 ubiquitin ligase which catalyzes the transfer of ubiquitin from an E2 enzyme to a substrate bound to a substrate receptor by promoting the formation of an isopeptide bond between the Ub carboxy-terminus and specific lysine side chains on the substrate. CRL3-KLHL18 target proteins include dephosphorylated UNC119 (Q13432/A6NIH7), thereby facilitating transport of the alpha subunit of signal transducer for the rod photoreceptor, GNAT1 (P11488), from the inner part to the outer segment.of retinal photoreceptor cells.

Properties: The cullin protein (CUL3) acts as an assembly fact,or that provides a scaffold for assembly of a RING box-domain protein (RBX1) and a BTB (Bric-a-brac, Tramtrack, and Broad) domain-containing proteins as substrate receptor. The BTB adaptor domain dimerizes and recruits two CUL3 subunits into the CRL3 complex via an 8 amino acid N-terminal extension sequence of CUL3 which enables binding to the 3-box, a two-helix extension of the BTB domain, in a hydrophobic groove centrally located between the BTB and BACK domains of the adaptor. The BTB-containing proteins typically host a second protein-protein interaction domain, so that a single subunit functions as both adaptor and substrate-recognition module.

Gene Ontology: Cul3-RING ubiquitin ligase complex (GO:0031463); ubiquitin protein ligase activity (GO:0061630); proteasome-mediated ubiquitin-dependent protein catabolic process (GO:0043161); ubiquitin binding (GO:0043130)

Components:
KLHL18 (Kelch-like protein 18, UniProt O94889), 2 copies
RBX1 (E3 ubiquitin-protein ligase RBX1, UniProt P62877), 2 copies
CUL3 (Cullin-3, UniProt Q13618), 2 copies

EC: 3.6.4.6
Reactome: R-HSA-976101
Evidence: biological system reconstruction evidence based on inference from background scientific knowledge used in manual assertion (ECO:0005547)
References: PMID 33681987, PMID 35580799, PMID 24959344, PMID 29249570